# (R)-ARN2508
Type: synthetic organic

Targets:
- COX-1 [PTGS1] (inhibitor, inhibition; pIC50 5.4; human; PMID 26774927)
- COX-2 [PTGS2] (inhibitor, inhibition; pIC50 4.6; human; PMID 26774927)
- Fatty acid amide hydrolase [FAAH] (inhibitor, inhibition; pIC50 8.0; human; PMID 26774927)